farnesyl diphosphate phosphatase
KEGG ortholog K21013
Symbol: FPPP
EC: 3.1.3.-

Reactions catalysed
  trans,trans-Farnesyl diphosphate + 2 H2O <=> (2E,6E)-Farnesol + 2 Orthophosphate (R08144)

Pathways
  Insect hormone biosynthesis (map00981)
  Metabolic pathways (map01100)

Modules
  Juvenile hormone biosynthesis, insects, farnesyl-PP => juvenile hormone III (M01047)

Genes in model organisms
  Drosophila melanogaster (fruit fly): CG10352, CG15739, CG2680

References
  Cao L et al. An insect farnesyl phosphatase homologous to the N-terminal domain of soluble epoxide hydrolase. Biochem Biophys Res Commun 380:188-92 (2009) doi:10.1016/j.bbrc.2009.01.079
  Nyati P et al. Farnesyl phosphatase, a Corpora allata enzyme involved in juvenile hormone biosynthesis in Aedes aegypti. PLoS One 8:e71967 (2013) doi:10.1371/journal.pone.0071967
